microRNA: hsa-miR-30e-3p
Species: Homo sapiens
Database: miRTarBase
Content: experimentally tested microRNA to target interactions; genes are those of the organism named

Repressed targets with strong evidence (2):
- NFKBIA (NFKB inhibitor alpha): Immunohistochemistry, Luciferase reporter assay, qRT-PCR, Western blot (site GACGUUAUGAGCGCAAAGGGGCUGAAAGAACAUGGA, GACGUUAUGAGCGCAAAGGGGCUGggAGAACAUGGA); PMID 22156201
- SERPINE1 (serpin family E member 1): Luciferase reporter assay, Western blotting, qRT-PCR, Immunohistochemistry (IHC) (site CCUUAGAUAAUAUUUCUGAAAAC//CCCACCAUGUUCUCCACUGAAAA); PMID 35409173

Weak evidence from CLASH, PMID 23622248 (13):
- RBBP7 (RB binding protein 7, chromatin remodeling factor)
- YWHAE (tyrosine 3-monooxygenase/tryptophan 5-monooxygenase activation protein epsilon)
- TRIM37 (tripartite motif containing 37)
- LNPEP (leucyl and cystinyl aminopeptidase)
- DGCR8 (DGCR8 microprocessor complex subunit)
- PPP2R2B (protein phosphatase 2 regulatory subunit Bbeta)
- FAM47E (family with sequence similarity 47 member E)
- TBC1D9B (TBC1 domain family member 9B)
- UBXN1 (UBX domain protein 1)
- SERPINE2 (serpin family E member 2)
- CLSTN1 (calsyntenin 1)
- RPS3 (ribosomal protein S3)
- SGSH (N-sulfoglucosamine sulfohydrolase)

Weak evidence from HITS-CLIP, PMID 19536157 (17):
CDK13 COPS8 ENPP5 EPGN FXN GABRA2 HNRNPU KCTD6 LY6K MAML1 PYROXD1 STARD8 TFAP2B TMEM184C YTHDC1 YWHAH ZFP36L1

Weak evidence from HITS-CLIP, PMID 23313552 (7):
ARL2BP, ARL6IP1, FZD6, ITGA5, KMT2A, PNPLA3, PPP1R2

Weak evidence from HITS-CLIP, PMID 23824327 (55):
- ZNF134 (zinc finger protein 134)
- RSL1D1 (ribosomal L1 domain containing 1)
- TMEM242 (transmembrane protein 242)
- BAMBI (BMP and activin membrane bound inhibitor)
- HYPK (huntingtin interacting protein K)
- ETV6 (ETS variant transcription factor 6)
- CACNA1E (calcium voltage-gated channel subunit alpha1 E)
- DNAJC30 (DnaJ heat shock protein family (Hsp40) member C30)
- SOS2 (SOS Ras/Rho guanine nucleotide exchange factor 2)
- ATP8B3 (ATPase phospholipid transporting 8B3)
- ENTPD5 (ectonucleoside triphosphate diphosphohydrolase 5)
- NUCB1 (nucleobindin 1)
- ELAPOR2 (endosome-lysosome associated apoptosis and autophagy regulator family member 2)
- RAB3IP (RAB3A interacting protein)
- HS3ST1 (heparan sulfate-glucosamine 3-sulfotransferase 1)
- LSM14A (LSM14A mRNA processing body assembly factor)
- HBEGF (heparin binding EGF like growth factor)
- RPH3AL (rabphilin 3A like (without C2 domains))
- DGKH (diacylglycerol kinase eta)
- PCSK2 (proprotein convertase subtilisin/kexin type 2)
- COLEC12 (collectin subfamily member 12)
- VWC2L (von Willebrand factor C domain containing 2 like)
- FOXP1 (forkhead box P1)
- FMC1-LUC7L2 (FMC1-LUC7L2 readthrough)
- LUC7L2 (LUC7 like 2, pre-mRNA splicing factor)
- WNT4 (Wnt family member 4)
- PDE11A (phosphodiesterase 11A)
- SULT1C4 (sulfotransferase family 1C member 4)
- COX17 (cytochrome c oxidase copper chaperone COX17)
- SYT2 (synaptotagmin 2)
- HYCC2 (hyccin PI4KA lipid kinase complex subunit 2)
- KCNN3 (potassium calcium-activated channel subfamily N member 3)
- TIAL1 (TIA1 cytotoxic granule associated RNA binding protein like 1)
- C6 (complement C6)
- SH3PXD2A (SH3 and PX domains 2A)
- CFAP91 (cilia and flagella associated protein 91)
- GATAD2B (GATA zinc finger domain containing 2B)
- GALNT10 (polypeptide N-acetylgalactosaminyltransferase 10)
- MMAB (metabolism of cobalamin associated B)
- SLC1A2 (solute carrier family 1 member 2)
- GPRC5A (G protein-coupled receptor class C group 5 member A)
- NR2F6 (nuclear receptor subfamily 2 group F member 6)
- EMC3 (ER membrane protein complex subunit 3)
- CAMK4 (calcium/calmodulin dependent protein kinase IV)
- ZNF587B (zinc finger protein 587B)
- RBMS2 (RNA binding motif single stranded interacting protein 2)
- OLFML2A (olfactomedin like 2A)
- BTD (biotinidase)
- KRTAP5-9 (keratin associated protein 5-9)
- RASGRP3 (RAS guanyl releasing protein 3)
- DYRK1A (dual specificity tyrosine phosphorylation regulated kinase 1A)
- DSTYK (dual serine/threonine and tyrosine protein kinase)
- RNF217 (ring finger protein 217)
- HSPA6 (heat shock protein family A (Hsp70) member 6)
- SH3TC2 (SH3 domain and tetratricopeptide repeats 2)

Weak evidence from HITS-CLIP, PMID 27418678 (5):
- PLAAT3 (phospholipase A and acyltransferase 3)
- SLC25A37 (solute carrier family 25 member 37)
- SLITRK4 (SLIT and NTRK like family member 4)
- TNFSF13B (TNF superfamily member 13b)
- ZNF268 (zinc finger protein 268)

Weak evidence from Immunohistochemistry, Microarray, qRT-PCR, PMID 23787480 (1):
- ATF3 (activating transcription factor 3)

Weak evidence from Microarray, PMID 22995316 (1):
PLAAT4

Weak evidence from PAR-CLIP, PMID 20371350 (20):
NUFIP2 SCP2 VAV3 ENTPD4 NBPF14 NBPF1 UQCC6 TUBB2A KRAS NCMAP GLO1 LMNB1 NBPF15 NBPF12 NBPF10 NBPF3 ZFHX3 SMCR8 NBPF11 VCF1

Weak evidence from PAR-CLIP, PMID 21572407 (9):
- ADORA2B (adenosine A2b receptor)
- CAMSAP1 (calmodulin regulated spectrin associated protein 1)
- CRK (CRK proto-oncogene, adaptor protein)
- FAM107B (family with sequence similarity 107 member B)
- IER3IP1 (immediate early response 3 interacting protein 1)
- JCAD (junctional cadherin 5 associated)
- MORC3 (MORC family CW-type zinc finger 3)
- NPTN (neuroplastin)
- VPS37A (VPS37A subunit of ESCRT-I)

Weak evidence from PAR-CLIP, PMID 22012620 (6):
- AKAP17A (A-kinase anchoring protein 17A)
- ATP6V0E2 (ATPase H+ transporting V0 subunit e2)
- CCDC25 (coiled-coil domain containing 25)
- GOLIM4 (golgi integral membrane protein 4)
- HSD17B12 (hydroxysteroid 17-beta dehydrogenase 12)
- TPR (translocated promoter region, nuclear basket protein)

Weak evidence from PAR-CLIP, PMID 22100165 (1):
- FBXO40 (F-box protein 40)

Weak evidence from PAR-CLIP, PMID 23446348 (5):
- MTHFD2 (methylenetetrahydrofolate dehydrogenase (NADP+ dependent) 2, methenyltetrahydrofolate cyclohydrolase)
- NUP42 (nucleoporin 42)
- RTP4 (receptor transporter protein 4)
- SRSF2 (serine and arginine rich splicing factor 2)
- STMN1 (stathmin 1)

Weak evidence from PAR-CLIP, PMID 23592263 (23):
- AGTRAP (angiotensin II receptor associated protein)
- ALDH9A1 (aldehyde dehydrogenase 9 family member A1)
- ARPP19 (cAMP regulated phosphoprotein 19)
- CCDC86 (coiled-coil domain containing 86)
- CDKN1B (cyclin dependent kinase inhibitor 1B)
- EIF1 (eukaryotic translation initiation factor 1)
- EOGT (EGF domain specific O-linked N-acetylglucosamine transferase)
- EPB41L4B (erythrocyte membrane protein band 4.1 like 4B)
- GNAL (G protein subunit alpha L)
- HLA-B (major histocompatibility complex, class I, B)
- KPNA2 (karyopherin subunit alpha 2)
- MDM4 (MDM4 regulator of p53)
- NIN (ninein)
- RAB31 (RAB31, member RAS oncogene family)
- RIMOC1 (RAB7A interacting MON1-CCZ1 complex subunit 1)
- SELENOT (selenoprotein T)
- SLC16A1 (solute carrier family 16 member 1)
- STAU1 (staufen double-stranded RNA binding protein 1)
- SUMO1 (small ubiquitin like modifier 1)
- SUPT16H (SPT16 homolog, facilitates chromatin remodeling subunit)
- TACR3 (tachykinin receptor 3)
- UBXN2B (UBX domain protein 2B)
- YWHAG (tyrosine 3-monooxygenase/tryptophan 5-monooxygenase activation protein gamma)

Weak evidence from PAR-CLIP, PMID 24398324 (1):
- MYC (MYC proto-oncogene, bHLH transcription factor)

Weak evidence from PAR-CLIP, PMID 26701625 (7):
- ESYT1 (extended synaptotagmin 1)
- GLG1 (golgi glycoprotein 1)
- HMGA2 (high mobility group AT-hook 2)
- NEMP2 (nuclear envelope integral membrane protein 2)
- NIBAN2 (niban apoptosis regulator 2)
- PPARD (peroxisome proliferator activated receptor delta)
- YWHAZ (tyrosine 3-monooxygenase/tryptophan 5-monooxygenase activation protein zeta)

Weak evidence from PAR-CLIP, PMID 27292025 (2):
- GSTO1 (glutathione S-transferase omega 1)
- BCL2L11 (BCL2 like 11)
